MNXR119528: reaction in the MetaNetX namespace

Reaction: UDP (MNXM1102128) + beta-D-Gal-(1->3)-alpha-D-GalNAc-PP-Und (MNXM148965) + H(+) (MNXM1) = UDP-alpha-D-galactose (MNXM1104754) + N-acetyl-alpha-D-galactosaminyl-di-trans,octa-cis-undecaprenyl diphosphate (MNXM1368155)
Mass and charge balanced.
EC numbers: 2.4.1.M15

The same reaction in each source database:
- MetaCyc RXN-15659: UDP-alpha-D-galactose + alpha-D-GalNAc-PP-Und => beta-D-Gal-(1->3)-alpha-D-GalNAc-PP-Und + UDP + H+
- ModelSEED rxn41504: UDP-D-galactopyranose + N-Acetyl-alpha-D-galactosaminyl-diphospho-ditrans,octacis-undecaprenol = UDP + beta-D-Gal-(1->3)-alpha-D-GalNAc-diphospho-ditrans,octacis-undecaprenol
